amorphigenin
Homo sapiens, Comparative Toxicogenomics Database, MeSH C049148

Amorphigenin affects the activity of protein:
- ABCB1 (PMID 15796199)
